L-fucose degradation in Streptococcus pneumoniae (strain JJA)

Class: Carbohydrate degradation

Sub-pathway: L-lactaldehyde and glycerone phosphate from L-fucose
Step 1 of 3: L-fucose isomerase, gene fucI (SPJ_2184), UniProt C1CHF7, EC 5.3.1.25
  L-fucose = L-fuculose [RHEA:17233]
  Cofactors: Mn(2+)
  Location: Cytoplasm
  Evidence for the pathway: by sequence model
